Pathway: phospholipid metabolism
Organism: Bordetella avium (strain 197N)

Class: Lipid metabolism

Member: Glycerol-3-phosphate acyltransferase, gene plsY (BAV1982), UniProt Q2L004, EC 2.3.1.275
  an acyl phosphate + sn-glycerol 3-phosphate = a 1-acyl-sn-glycero-3-phosphate + phosphate [RHEA:34075]
  Location: Cell inner membrane; Multi-pass membrane protein
  Function: Catalyzes the transfer of an acyl group from acyl-phosphate (acyl-PO(4)) to glycerol-3-phosphate (G3P) to form lysophosphatidic acid (LPA). This enzyme utilizes acyl-phosphate as fatty acyl donor, but not acyl-CoA or acyl-ACP.
  Evidence for the pathway: by sequence model
